Artery wall formation begins with the interaction of jagged1 (Jag1)-expressing endothelial cells with mural cell progenitors expressing notch receptors (Notch)
Patterning the Artery Wall by Lateral Induction of Notch Signaling. Virginia J. Hoglund, et al. Circulation. ;125(2):212-215. PMC3392127, F1

Artery wall formation begins with the interaction of jagged1 (Jag1)-expressing endothelial cells with mural cell progenitors expressing notch receptors (Notch). This interaction both promotes smooth muscle differentiation and upregulates expression of Jag1 in the newly formed smooth muscle cells thus initiating a feed-forward pathway in the nascent medial layer (Layer 1). Jag1 expressed by cells in Layer 1 engages notch receptors in surrounding mural cell progenitors leading to smooth muscle differentiation and upregulation of Jag1 expression in mural cells that will go on to form Layer 2. This positive feedback response of Jag1 induction by Notch signaling in the developing artery wall is called lateral induction. By this sequential lateral induction process a multilayered artery wall is formed.

Possible Homo sapiens genes, matched automatically to the figure's text: NOTCH4, NOTCH1, JAG1, NOTCH2, NOTCH3
